Sk2, Sphingosine kinase 2 (Drosophila melanogaster)

Lipid-related gene in the LIPID MAPS Proteome Database (LMP008997). Gene ID 326219. UniProt Q9VZW0.

Synonyms: CG2159; CG32484; Dmel\CG32484; sk2; SK2; Sphk2
Map Location: 63A3-63A4
GO function: D-erythro-sphingosine kinase activity (IDA); diacylglycerol kinase activity (NAS); NAD+ kinase activity (IEA)
GO process: flight behavior (IMP); oviposition (IMP); phosphorylation (IDA); protein kinase C-activating G-protein coupled receptor signaling pathway (IEA); sphingolipid metabolic process (IDA)
Domains: ATP-NAD kinase-like domain; Diacylglycerol kinase, catalytic domain